MNXR171575: reaction in the MetaNetX namespace

Reaction: a 5'-end NAD(+)-phospho-ribonucleoside in mRNA (MNXM1091142) + H2O (WATER) = a 5'-end phospho-adenosine-phospho-ribonucleoside in mRNA (MNXM1091151) + beta-nicotinamide D-ribonucleotide (MNXM355)
Not balanced or not checked.
Compounds:
- a 5'-end NAD(+)-phospho-ribonucleoside in mRNA (MNXM1091142; rheaG:15698)
- H2O (WATER; mnx:WATER), H2O, charge 0, SMILES [H]O[H]
- a 5'-end phospho-adenosine-phospho-ribonucleoside in mRNA (MNXM1091151; rheaG:15719)
- beta-nicotinamide D-ribonucleotide (MNXM355; chebi:14649), C11H14N2O8P, charge -1, SMILES NC(=O)C1=C[N+]([C@@H]2O[C@H](COP(=O)([O-])[O-])[C@@H](O)[C@H]2O)=CC=C1

The same reaction in each source database:
- Rhea 60876: a 5'-end NAD(+)-phospho-ribonucleoside in mRNA + H2O = a 5'-end phospho-adenosine-phospho-ribonucleoside in mRNA + beta-nicotinamide D-ribonucleotide + 2 H(+)
